# (-)-endo-fenchol:NAD+ oxidoreductase
KEGG reaction R09984

## Equation
(-)-endo-Fenchol + NAD+ <=> (1S,4R)-(+)-Fenchone + NADH + H+

## Compounds
  NAD+ (C00003, C21H28N7O14P2)
  NADH (C00004, C21H29N7O14P2)
  H+ (C00080, H)
  (-)-endo-Fenchol (C02344, C10H18O)
  (1S,4R)-(+)-Fenchone (C11387, C10H16O)

## Substrate-product pairs
  NAD+ / NADH (RC00001)
  (-)-endo-Fenchol / (1S,4R)-(+)-Fenchone (RC00985)

## Enzymes
  (-)-endo-fenchol dehydrogenase (EC 1.1.1.322)

## Cross-references
  RHEA: 32334
